MNXR166562: dinoflagellate luciferase

Reaction: dinoflagellate luciferin + O2 = oxidized dinoflagellate luciferin + hnu + H2O
Not balanced or not checked.
Compounds:
- dinoflagellate luciferin (MNXM1371759; chebi:61796), C33H39N4O6, charge -1, SMILES C=CC1=C(C)C(=O)NC1CC1=C(C)C(CC)=C(CC2=C(C)C3=C(N2)/C(=C2\[NH2+][C@H](C(=O)[O-])[C@@H](C)[C@@H]2CCC(=O)[O-])CC3=O)N1
- O2 (MNXM735438; chebi:15379), O2, charge 0, SMILES O=O
- oxidized dinoflagellate luciferin (MNXM1371781; chebi:61708), C33H36N4O7, charge -2, SMILES C=CC1=C(C)C(=O)NC1CC1=C(C)C(CC)=C(CC2=C(C)C3=C(N2)/C(=C2\N[C@H](C(=O)[O-])[C@@H](C)[C@@H]2CCC(=O)[O-])C(=O)C3=O)N1
- hnu (MNXM517; chebi:30212)
- H2O (WATER; mnx:WATER), H2O, charge 0, SMILES [H]O[H]
EC numbers: 1.13.12.18 (dinoflagellate luciferase)

The same reaction in each source database:
- Rhea 28775: dinoflagellate luciferin + O2 = oxidized dinoflagellate luciferin + hnu + H2O + H(+)
